Carnitine and acylcarnitine roles in transportation of long-chain fatty acids into the mitochondrial matrix and the Beta-oxidation pathway
Global Metabolomic Identification of Long-Term Dose-Dependent Urinary Biomarkers in Nonhuman Primates Exposed to Ionizing Radiation. Evan L. Pannkuk, et al. Radiat Res. ;184(2):121-133. PMC4539133, F7

Carnitine and acylcarnitine roles in transportation of long-chain fatty acids into the mitochondrial matrix and the β-oxidation pathway. Free fatty acids (FFAs) are transported into the cytosol by fatty acid transport proteins. Very long-chain (VLC) FFAs >22C do not enter the mitochondria and are metabolized by peroxisomes. β oxidation of FFAs results in 2-carbon units (acetyl-CoA) released to enter the TCA cycle. The remaining acyl is further metabolized. Perturbations of the fatty acid β-oxidation pathway may affect energy production. TAG = triacylglyceride; FFA = free fatty acid; VLC = very long chain; LC = long chain; CoA = coenzyme A; CPT = carnitine palmitoyl transferase; CAT = carnitine acyl transferase; GLC = glucose; ETC = electron-transport chain; ACS = acetyl-CoA synthetase.
